tpx1
Schizosaccharomyces pombe, Gene Ontology annotations (PomBase)

Regulator gene: SPCC576.03c, thioredoxin peroxidase Tpx1

Targets (1):
- sty1 (SPAC24B11.06c), mitogen-activated protein kinase Sty1: target of protein-disulfide reductase activity, experiment, PMID 37572670
